MNXR171530: reaction in the MetaNetX namespace

Reaction: ethanolamine + N-dodecanoyl-heptadecasphing-4-enine-1,3-cyclic phosphate = N-dodecanoyl-heptadecasphing-4-enine-1-phosphoethanolamine
Mass and charge balanced.
Compounds:
- ethanolamine (MNXM218; chebi:57603), C2H8NO, charge 1, SMILES [NH3+]CCO
- N-dodecanoyl-heptadecasphing-4-enine-1,3-cyclic phosphate (MNXM747383; chebi:143865), C29H55NO5P, charge -1, SMILES CCCCCCCCCCCC/C=C/[C@H]1OP(=O)([O-])OC[C@@H]1NC(=O)CCCCCCCCCCC
- N-dodecanoyl-heptadecasphing-4-enine-1-phosphoethanolamine (MNXM747382; chebi:143864), C31H63N2O6P, charge 0, SMILES CCCCCCCCCCCC/C=C/[C@@H](O)[C@H](COP(=O)([O-])OCC[NH3+])NC(=O)CCCCCCCCCCC

The same reaction in each source database:
- Rhea 60616: N-dodecanoyl-heptadecasphing-4-enine-1-phosphoethanolamine = N-dodecanoyl-heptadecasphing-4-enine-1,3-cyclic phosphate + ethanolamine
